# ArsR regulon

Organism: Bacillus clausii KSM-K16
Source: RegPrecise 3
Regulator type: Transcription factor
Regulation mode: repressor
Size: 2 genes in 2 operons
Method: comparative genomics reconstruction; positions are relative to the first gene's start codon

Regulated operons:
Operon yqcK
  Sites: ATCAATTTTTCTTGAT at -222 (score 5.6); ATCAAATTTTATTGAT at -34 (score 5.8)
  yqcK (ABC0834): Putative lactoylglutathione lyase
Operon arsR
  Sites: ATCAAGAACACTTGAT at -84 (score 5.5); ATCAATTTTTTTTGAT at -36 (score 5.5)
  arsR (ABC0832): Transcriptional repressor of arsenical resistance, ArsR family

Biological process: Arsenic resistance
Effector: Arsenite; Cadmium, ion (Cd2+); Silver ion, (Ag+)
Regulator family: ArsR
Regulator locus tag: ABC0832
Regulog: ArsR - Bacillales
